MNXR144326: reaction in the MetaNetX namespace

Reaction: glycine + glycyl-DL-phenylalanine = Gly-Gly-Phe + H2O
Mass and charge balanced.
Compounds:
- glycine (MNXM29; chebi:57305), C2H5NO2, charge 0, SMILES [NH3+]CC(=O)[O-]
- glycyl-DL-phenylalanine (MNXM739788; chebi:137014), C11H14N2O3, charge 0, SMILES NCC(=O)NC(CC1=CC=CC=C1)C(=O)O
- Gly-Gly-Phe (MNXM729754; sabiorkM:25590), C13H17N3O4, charge 0, SMILES NCC(O)=NCC(O)=NC(CC1=CC=CC=C1)C(=O)O
- H2O (WATER; mnx:WATER), H2O, charge 0, SMILES [H]O[H]
EC numbers: 3.4.11

The same reaction in each source database:
- SABIO-RK 10657: H2O + Gly-Gly-Phe = Glycine + Gly-Phe
